# Cyclooctat-9-ene-5,7-diol
KEGG compound C21978
Also called: (1S,3R,3aS,4R,7S,9aS,10aS)-1,4,9a-Trimethyl-7-(propan-2-yl)-1,2,3,3a,4,5,7,8,9,9a,10,10a-dodecahydrodicyclopenta[a,d][8]annulene-3,4-diol

Properties:
Formula: C20H34O2
Exact mass: 306.2559
Mol weight: 306.48

Reactions:
Cyclooctat-9-en-7-ol + Reduced acceptor + Oxygen <=> Cyclooctat-9-ene-5,7-diol + Acceptor + H2O (R12177, EC 1.14.99.61)
Cyclooctat-9-ene-5,7-diol + Reduced acceptor + Oxygen <=> Cyclooctatin + Acceptor + H2O (R12178, EC 1.14.99.62)

Pathways:
Biosynthesis of various other secondary metabolites (map00997)
Metabolic pathways (map01100)
Biosynthesis of secondary metabolites (map01110)

Modules:
Cyclooctatin biosynthesis, dimethylallyl-PP + isopentenyl-PP => cyclooctatin (M00921)

Cross-references:
PubChem: 376219011
